N-(8,9-epoxy-5Z,11Z,14Z-eicosatrienoyl)-ethanolamine (cpd37655) in ModelSEED biochemistry

formula C22H37NO3, charge 0; SMILES CCCCC/C=C\C/C=C\CC1OC1C/C=C\CCCC(=O)NCCO; InChIKey BXHPMUQFGGSDAK-TYAUOURKSA-N

Synonyms: (5Z)-N-(2-hydroxyethyl)-7-{3-[(2Z,5Z)-undeca-2,5-dien-1-yl]oxiran-2-yl}hept-5-enamide; 8(9)-EET-EA; 8(9)-EpETrE-EA; 8,9-EET-EA; N-[(5Z,11Z,14Z)-8,9-epoxyicosatrienoyl]ethanolamine; N-(8,9-epoxy-5Z,11Z,14Z-icosatrienoyl)ethanolamine

MetaCyc CPD66-109; ChEBI 136989

Formed in:
- O2 + Anandamide + reduced [NADPH--hemoprotein reductase] <=> H2O + H+ + N-(8,9-epoxy-5Z,11Z,14Z-eicosatrienoyl)-ethanolamine + oxidized [NADPH--hemoprotein reductase] (rxn53430)
- O2 + Anandamide + Reduced flavin <=> H2O + H+ + Flavin + N-(8,9-epoxy-5Z,11Z,14Z-eicosatrienoyl)-ethanolamine (rxn57089)